A drug group

Class:
Cardiovascular agent
DG01952  Vasopressin analog

This drug group is Terlipressin.
KEGG drug group DG00498

Members:
D06672  Terlipressin (USAN/INN)
D08571  Terlipressin acetate (JAN)  <US>

Comment:
ATC code: H01BA04
